Type: protein
Organism: Homo sapiens

Curated causal relations that act on it:
CDK5 (Cyclin-dependent kinase 5) up-regulates the activity of [this protein] by phosphorylation.
  Evidence (PMID 25831123; Homo sapiens): Finally, threonine 222 of XOR is the critical target site for CDK5 dependent activation of XOR. Once we determined CDK5 was necessary for hypoxia induced hyperactivation of XOR, we tested whether CDK5 was sufficient to phosphorylate XOR and induce increased enzymatic activity in a cell free system.

Regulated entity: XDH
Identifier: P47989
Protein name: Xanthine dehydrogenase/oxidase